Complex: CCT complex (chaperonin containing TCP1 complex), testis specific
Species: Mus musculus
Database: CORUM
Description: The chaperonins are a family of molecular chaperones involved in protein folding, assembly and transport. The chaperonin-containing TCP-1 (CCT) is abundant in eukaryotic cytosol. The gene product of Cct6b has only been detected in testis, whereas the other Cctz gene, Cctz-1, is expressed in all tissues investigated. Sequence analysis of the TriC subunits was shown in PMID:9013858, PMID:2377466, PMID:7953530, and PMID:7890169.
Synonyms: TRiC
Functions: protein stabilization; protein folding; protein binding; ATP binding; cytoplasm
Purification: cosedimentation through density gradients; chromatography technologies
Reference: PMID 9013858

Subunits (8):
- Cct8 (chaperonin containing TCP1 subunit 8): T-complex protein 1 subunit theta
- Cct3 (chaperonin containing TCP1 subunit 3): T-complex protein 1 subunit gamma
- Cct2 (chaperonin containing TCP1 subunit 2): T-complex protein 1 subunit beta
- Cct6b (chaperonin containing TCP1 subunit 6B): T-complex protein 1 subunit zeta-2
- Cct4 (chaperonin containing TCP1 subunit 4): T-complex protein 1 subunit delta
- Tcp1 (t-complex protein 1): T-complex protein 1 subunit alpha
- Cct5 (chaperonin containing TCP1 subunit 5): T-complex protein 1 subunit epsilon
- Cct7 (chaperonin containing TCP1 subunit 7): T-complex protein 1 subunit eta
